Target: VWC2
Organism: Homo sapiens
Identifier: Q2TAL6
Protein name: Brorin

Regulation collected from pathway and interaction resources:
CREB1 (Cyclic AMP-responsive element-binding protein 1) activates VWC2 [SPIKE; PMID 20864035]
E2F4 (Transcription factor E2F4) regulates transcription of VWC2 [HTRIdb; PMID 17531812]
Binding partners, no direction known: ZNF696 [HINT, HuRI, IntAct; PMID 33961781, 32296183]

Intercellular roles and location: ecm, ligand, secreted